EC 3.2.1.15: polygalacturonase (BRENDA) (part 8 of 10)
Reaction: Random hydrolysis of (1->4)-alpha-D-galactosiduronic linkages in pectate and other galacturonans

Protein in Prunus persica: studied in [Pressey 1973a, Ghiani 2011]
Substrates and products in Prunus persica: polygalacturonate + H2O -> oligogalacturonates [Pressey 1973a]
Function in Prunus persica: physiological function (contribution of the endo-PG protein to softening during peach ripening. Changes in tissue morphology, endo-PG localization, and endo-PG isoforms are examined during ripening in melting flesh and non-melting flesh cultivars, as well as in a slow-ripening mutant, overview) [Ghiani 2011]
Localisation in Prunus persica: cell wall [Ghiani 2011]; cytoplasm (pericarp cell) [Ghiani 2011]; during melting flesh fruit softening, the intensity of the endo-PG signal increases significantly and, although a small fraction of the protein is still localized in the pericarp cell cytoplasm, most endo-PGs are concentrated in the cell walls and often could be observed in the outer primary cell wall corresponding to the location of the middle lamella. In unripe NMF fruit, in exocarp and mesocarp weak activity is distributed in the cytoplasm and in the inner primary cell wall of both the exocarp and mesocarp cells [Ghiani 2011]
Source tissue in Prunus persica: fruit (fruit pericarp, exocarp and mesocarp, during ripening. RNA and protein expression of the enzyme occurs in all melting flesh and non-melting flesh fruit except for unripe non-melting flesh and slow-ripening mutant fruit, semi-quantitative expression analysis, overview) [Ghiani 2011]
Post-translational modification in Prunus persica: glycoprotein (2 of 9 endo-PG isozymes are glycosylated) [Ghiani 2011]; endo-PG isoforms are phosphorylated [Ghiani 2011]
Molecular weight in Prunus persica: 41000 Da (polygalacturonase II, gel filtration) [Pressey 1973a]
pH optimum in Prunus persica: 4 (polygalacturonase II) [Pressey 1973a]
Names used in Prunus persica: endo-PG [Ghiani 2011]; endo-polygalacturonase [Ghiani 2011]

Protein in Muntingia calabura: studied in [Gayathri 2007]
Substrates and products in Muntingia calabura: polygalacturonic acid + H2O -> ? [Gayathri 2007]
Source tissue in Muntingia calabura: fruit [Gayathri 2007]
Subunits in Muntingia calabura: heterodimer (1 * 62000 + 1 * 21000, SDS-PAGE) [Gayathri 2007]
Molecular weight in Muntingia calabura: 21000 Da (1 * 62000 + 1 * 21000, SDS-PAGE) [Gayathri 2007]; 62000 Da (1 * 62000 + 1 * 21000, SDS-PAGE) [Gayathri 2007]; 85000 Da (gel filtration) [Gayathri 2007]
pH optimum in Muntingia calabura: 4 [Gayathri 2007]
Temperature optimum in Muntingia calabura: 40 °C [Gayathri 2007]
Thermal stability in Muntingia calabura: 50-60 °C [Gayathri 2007]
Purification in Muntingia calabura: to near homogeneity by ammonium sulphate fractionation, followed by anion-exchange, gel filtration and affinity chromatography [Gayathri 2007]
Names used in Muntingia calabura: endo-polygalacturonase-3 [Gayathri 2007]; PG-3 [Gayathri 2007]

Protein in Weizmannia coagulans: isolate PFH N7 [Odeniyi 2009]
Substrates and products in Weizmannia coagulans: polygalacturonate + H2O -> oligogalacturonates [Odeniyi 2009]
Activators (+) in Weizmannia coagulans: SDS (stimulates activity) [Odeniyi 2009]; Triton X-100 (stimulates activity) [Odeniyi 2009]; Tween-80 (stimulates activity) [Odeniyi 2009]
Inhibitors (-) in Weizmannia coagulans: Hg2+ (complete inhibition at 1 mM) [Odeniyi 2009]; K+ (activity level of 94.7% at 1 mM) [Odeniyi 2009]; Li+ (activity level of 89.5% at 1 mM) [Odeniyi 2009]
Molecular weight in Weizmannia coagulans: 6500 Da (SDS-PAGE) [Odeniyi 2009]
pH optimum in Weizmannia coagulans: 7 [Odeniyi 2009]
pH range in Weizmannia coagulans: 4-9 [Odeniyi 2009]
Temperature optimum in Weizmannia coagulans: 60 °C [Odeniyi 2009]
Thermal stability in Weizmannia coagulans: 60-100 °C (the enzyme shows full polygalacturonase activity for up to 30 min at 60°C after which it experiences a sharp drop, the polygalacturonase retains full activity at 80°C for 5 min and has 50% activity at 70°C at 30 min. The enzyme is stable for 15 min at 70°C, while at 90°C for 15 min 35% activity remains. The least polygalacturonase enzyme activity is recorded at 100°C and 10 min (40%). After this, no activity is recorded) [Odeniyi 2009]

Protein in Fragaria x ananassa: A4K7S2 (cultivars Camarosa and Toyonoka) [Villarreal 2009]; studied in [Garcia-Gago 2009]
Natural substrates and products in Fragaria x ananassa: pectin + H2O -> ? [Garcia-Gago 2009]
Substrates and products in Fragaria x ananassa: polygalacturonate + H2O -> oligogalacturonates [Villarreal 2009]
Function in Fragaria x ananassa: physiological function (polygalacturonase plays a key role on pectin metabolism and softening of strawberry fruit) [Garcia-Gago 2009]
Expression in Fragaria x ananassa: down-regulated (the treatment with naphthalene acetic acid reduces the expression of polygalacturonase 1 and T-polygalacturonase, the accumulation of polygalacturonase 1 protein, and decreases polygalacturonase activity. The application of 1-methylcyclopropene reduces polygalacturonase activity) [Villarreal 2009]; up-regulated (the expression of PG1 and T-PG increases considerably in response to ethylene and nitric oxide) [Villarreal 2009]
Source tissue in Fragaria x ananassa: fruit [Villarreal 2009, Garcia-Gago 2009]
Molecular weight in Fragaria x ananassa: 40900 Da (deduced for the mature protein, calculated from the nucleotide sequence of the full length PG1 cDNA) [Villarreal 2009]; 41000 Da (SDS-PAGE) [Villarreal 2009]
Purification in Fragaria x ananassa: Ni-NTA resin column chromatography [Villarreal 2009]
Names used in Fragaria x ananassa: PG1 [Villarreal 2009, Garcia-Gago 2009]; polygalacturonase 1 [Villarreal 2009]

Protein in Musa acuminata: studied in [Gayathri 2014]
Substrates and products in Musa acuminata: polygalacturonic acid + H2O -> ? [Gayathri 2014]
Metals and ions in Musa acuminata: Ca2+ (activates) [Gayathri 2014]; Fe3+ (activates) [Gayathri 2014]; Mg2+ (activates) [Gayathri 2014]
Inhibitors (-) in Musa acuminata: EDTA (50% inhibition at 10 mM) [Gayathri 2014]; Triton X-100 (at 0.1-10%) [Gayathri 2014]
Specific activity in Musa acuminata: 7.53 µmol/min/mg (purified enzyme, pH 3.5, 40°C) [Gayathri 2014]
Function in Musa acuminata: physiological function (polygalacturonase is the key enzyme involved in the fruit softening process in banana) [Gayathri 2014]
Source tissue in Musa acuminata: fruit [Gayathri 2014]
pH optimum in Musa acuminata: 3.5 [Gayathri 2014]
Temperature optimum in Musa acuminata: 40 °C [Gayathri 2014]
Purification in Musa acuminata: native enzyme from fruits 2fold by ammonium sulfate fractionation, anion exchange chromatography, and gel filtration [Gayathri 2014]

Protein in Agrobacterium vitis: studied in [Herlache 1997]; peh (B9JUR9) [Vordtriede 2008]
Substrates and products in Agrobacterium vitis: polygalacturonate + H2O -> oligogalacturonates (product: oligouronides) [Herlache 1997]
Localisation in Agrobacterium vitis: extracellular [Herlache 1997]; periplasm [Herlache 1997, Vordtriede 2008]
Post-translational modification in Agrobacterium vitis: proteolytic modification (cleavage of a 34-amino acid signal peptide) [Herlache 1997]
Subunits in Agrobacterium vitis: x * 58000, SDS-PAGE [Herlache 1997]
Molecular weight in Agrobacterium vitis: 58000 Da (x * 58000, SDS-PAGE) [Herlache 1997]
Crystal structure in Agrobacterium vitis: by hanging-drop vapour-diffusion method. Crystals belong to space group P21, with unit-cell parameters a=52.387, b=62.738, c=149.165 A, beta=89.98, to 1.59 A resolution, crystals contain two molecules per asymmetric unit, a right-handed parallel beta-helix fold [Vordtriede 2008]
Cloning in Agrobacterium vitis: into the expression vector pBAD24 and transformed into Escherichia coli strain TOP10 [Vordtriede 2008]
Purification in Agrobacterium vitis: to homogeneity by a two-step chromatography procedure [Vordtriede 2008]
Names used in Agrobacterium vitis: PehA [Vordtriede 2008]

Protein in Aspergillus foetidus: studied in [Deuel 1958, Yannam 2014]
Natural substrates and products in Aspergillus foetidus: pectin + H2O -> ? (mango peel pectin) [Yannam 2014]
Substrates and products in Aspergillus foetidus: polygalacturonate + H2O -> oligogalacturonates [Deuel 1958]
KM in Aspergillus foetidus: 4.52 mM for Pectin (pH 5.0, 55°C) [Yannam 2014]
Specific activity in Aspergillus foetidus: 525.9 µmol/min/mg (purified enzyme, pH 5.0, 55°C, substrate pectin) [Yannam 2014]
Localisation in Aspergillus foetidus: extracellular (the enzyme is secreted) [Yannam 2014]
Source tissue in Aspergillus foetidus: mycelium (production method optimization of polygalacturonase from mango peel waste produced by Aspergillus foetidus in submerged fermentation, at pH 5.9 and with KH2PO4 0.22%, peptone 0.5, MgSO4 0.02% and urea 0.2%, evaluation and validation, overview) [Yannam 2014]
Subunits in Aspergillus foetidus: x * 34000, SDS-PAGE [Yannam 2014]
Molecular weight in Aspergillus foetidus: 34000 Da (x * 34000, SDS-PAGE) [Yannam 2014]
pH optimum in Aspergillus foetidus: 5 [Yannam 2014]
Temperature optimum in Aspergillus foetidus: 55 °C [Yannam 2014]
Purification in Aspergillus foetidus: native secreted enzyme 3.43fold from submerged fermentation by ammonium sulfate fractionation, dialysis,/and gel filtration [Yannam 2014]

Protein in Aspergillus awamori: IFO 4033 [Nagai 2000]
Substrates and products in Aspergillus awamori: polygalacturonate + H2O -> ? [Nagai 2000]; protopectin + H2O -> ? [Nagai 2000]
Localisation in Aspergillus awamori: extracellular [Nagai 2000]
Source tissue in Aspergillus awamori: culture filtrate [Nagai 2000]
Subunits in Aspergillus awamori: monomer (1 * 41000, SDS-PAGE) [Nagai 2000]
Molecular weight in Aspergillus awamori: 41000 Da (gel filtration) [Nagai 2000]
pH optimum in Aspergillus awamori: 5 (hydrolysis of polygalacturonate or protopectin) [Nagai 2000]
Temperature optimum in Aspergillus awamori: 40 °C [Nagai 2000]
Temperature range in Aspergillus awamori: 20-50 °C (20°C: about 65% of maximal activity, 50°C: about 75% of maximal activity) [Nagai 2000]
pI in Aspergillus awamori: 6 [Nagai 2000]
pH stability in Aspergillus awamori: 4-6 (30°C, 12 h, stable) [Nagai 2000]

Protein in Mucor ramosissimus: studied in [Marques 2006]
Substrates and products in Mucor ramosissimus: pectin + H2O -> oligogalacturonides (pectin from citrus or Palicourea marcgravii, more active upon pectic substrates with a low degree of methyl esterification. The enzyme itself and the products of its action on the pectic fraction of Palicourea marcgravii elicite the production of defensive compounds in the leaves of the plant) [Marques 2006]; polygalacturonic acid + H2O -> ? [Marques 2006]
Specific activity in Mucor ramosissimus: 542 µmol/min/mg (culture filtrate) [Marques 2006]; 112600 µmol/min/mg (207fold purified enzyme) [Marques 2006]
Source tissue in Mucor ramosissimus: mycelium [Marques 2006]
Subunits in Mucor ramosissimus: x * 24000, SDS-PAGE [Marques 2006]
Molecular weight in Mucor ramosissimus: 24000 Da (x * 24000, SDS-PAGE) [Marques 2006]
Storage in Mucor ramosissimus: -18°C, for 180 days [Marques 2006]
Purification in Mucor ramosissimus: partially purified by ion exchange chromatography, gel filtration, and preparative isoelectrofocusing, up to 207fold [Marques 2006]
Application in Mucor ramosissimus: besides their role in recycling organic matter, saprobiotic enzymes like endopolygalacturonase may also play an important role in the induction of defensive mechanisms in wild plants by enhancing their non-specific resistance against pathogens [Marques 2006]
Names used in Mucor ramosissimus: endopolygalacturonase [Marques 2006]

Protein in Petroselinum crispum: studied in [Flodrova 2007]
Substrates and products in Petroselinum crispum: oligogalacturonic acid + H2O -> ? (affinity of OGHs increase with increasing degree of polymerization of the substrate, but the increase of the maximal rate is stopped by OGH when polymeric substrate is used. Form with pH optimum 4.6 prefers higher oligogalacturonates) [Flodrova 2007]; pectate + H2O -> ? [Flodrova 2007]
Source tissue in Petroselinum crispum: pulp [Flodrova 2007]; root (soluble fraction) [Flodrova 2007]
pH optimum in Petroselinum crispum: three forms with pH optima 3.6, 4.2 and 4.6 [Flodrova 2007]
Temperature optimum in Petroselinum crispum: between 60 and 70°C [Flodrova 2007]
Thermal stability in Petroselinum crispum: 55 °C (100% recovery of activity after 2 h) [Flodrova 2007]
Purification in Petroselinum crispum: by gel filtration and affinity chromatographies, to homogeneity [Flodrova 2007]
Names used in Petroselinum crispum: OGH [Flodrova 2007]; oligogalacturonate hydrolase [Flodrova 2007]; pectate hydrolase [Flodrova 2007]

Protein in Xanthomonas campestris pv. campestris: studied in [Hsiao 2008]; strains 8004, XCM31, XCM32 and XCM321 [Wang 2008]
Activators (+) in Xanthomonas campestris pv. campestris: pehA transcription is greatly induced by polygalacturonic acid and positively regulated by Clp (cAMP receptor protein-like protein) and RpfF (an enoyl-CoA hydratase homologue which is required for the synthesis of cis-11-methyl-2-dodecenoic acid, a low-molecular-mass diffusible signal factor) [Hsiao 2008]; expression of genes pghAxc and pghBxc, encoding functional polygalacturonase, are regulated by the type III secretion regulators HrpX and HrpG and the global regulator Clp [Wang 2008]
Inhibitors (-) in Xanthomonas campestris pv. campestris: expression of pehA is subject to catabolite repression, which is independent of Clp and RpfF, and it is repressed under conditions of oxygen limitation or nitrogen starvation [Hsiao 2008]
Variants in Xanthomonas campestris pv. campestris: in mutant MH172 with cloned pehA, MH172(pRKpeh), wild-type-level polygalacturonase activity is restored [Hsiao 2008]; mutants pghAxc and pghBxc and double mutant, which show lower hydrolytic activities compared to the wild-type, especially the pghAxc mutant and the double mutant. The wild-type causes distinctive necrosis symptoms compared with the mutants and the double mutant, all of which elicite weak symptoms with a minor wilt in both dip- and spray-inoculation assays. Mutant-complemented strains of both pghAxc and pghBxc are able to elicit the same distinctive necrosis symptoms as the wild-type. No differences between the wild-type and the mutants using the infiltration method [Wang 2008]
Cloning in Xanthomonas campestris pv. campestris: 1620 bp DNA fragment encompassing the upstream 218 bp plus the entire coding region of the Xc17 pehA into the PstI-XbaI sites of the broad-host-range vector pRK415. 1376 bp NdeI-XhoI fragment containing the Xc17 pehA gene cloned in the Escherichia coli vector pOK12, giving pOKpeh. A Gmr cartridge from pUCGM inserted into the unique HincII site within the pOKpeh insert. Resultant plasmid, pOKpehG, electroporated into strain Xc17 allowing for double crossover. PpehA-lacZ transcriptional fusion constructs generated by cloning PCR fragments into the broad-host-range promoter-probing vector pFY13-9, which uses lacZ as the reporter [Hsiao 2008]; promoter regions of pghAxc and pghBxc cloned and fused with beta-glucuronidase genes [Wang 2008]
Application in Xanthomonas campestris pv. campestris: PehA is the major but not the sole polygalacturonase, it plays a minor role in Xanthomonas campestris virulence [Hsiao 2008]; polygalacturonase genes can be efficiently induced in planta and are required for the full virulence of Xanthomonas campestris pv. campestris to Arabidopsis. Polygalacturonase is secreted via the type II secretion system in an Xps-dependent manner [Wang 2008]
Names used in Xanthomonas campestris pv. campestris: PehA [Hsiao 2008]

Protein in Pyrus communis: cultivar Anjou [Jurick 2010]
Natural substrates and products in Pyrus communis: polygalacturonate + H2O -> oligogalacturonates (the enzyme exhibits endo- and exo-activity) [Jurick 2010]
Substrates and products in Pyrus communis: sodium polypectate + H2O -> ? [Jurick 2010]
Source tissue in Pyrus communis: fruit [Jurick 2010]
Molecular weight in Pyrus communis: 41000 Da (SDS-PAGE) [Jurick 2010]
pH optimum in Pyrus communis: 4.5 (in sodium citrate and sodium acetate buffers) [Jurick 2010]
pH range in Pyrus communis: 3-6 [Jurick 2010]
Temperature optimum in Pyrus communis: 37 °C [Jurick 2010]
Temperature range in Pyrus communis: 50 °C [Jurick 2010]
pI in Pyrus communis: 7.8 (isoelectric focusing) [Jurick 2010]
Thermal stability in Pyrus communis: 100 °C (the purified enzyme is heat labile as boiling for 5 min reduces approximately 80% of activity) [Jurick 2010]
Purification in Pyrus communis: ammonium sulfate precipitation, Sephacryl S-200 gel filtration, and CM-Sephadex gel filtration [Jurick 2010]

Protein in Saccharomyces paradoxus: PGU1 (F5B9B9) (gene PGU1) [Eschstruth 2011]
Substrates and products in Saccharomyces paradoxus: polygalacturonic acid + H2O -> galacturonic acid + ? [Eschstruth 2011]
Function in Saccharomyces paradoxus: comparison of endo-polygalacturonase from Saccharomyces cerevisiae with the enzyme from Saccharomyces paradoxus after overexpression in Saccharomyces cerevisiae under wine production conditions, overview. The higher activity of Saccharomyces paradoxus strains under laboratory conditions might be due to a different regulation mechanism rather than to a different sequence of gene PGU1. ScPgu1 displayed higher Km and Vmax than SpPgu1 thereby showing a slightly lower affinity for the substrate but a twofold stronger activity under optimal conditions [Eschstruth 2011]
pH optimum in Saccharomyces paradoxus: 5.5 [Eschstruth 2011]
pH range in Saccharomyces paradoxus: 3.5-5.5 (43% of maximal activity at pH 3.5, maximal activity at pH 5.5) [Eschstruth 2011]
Temperature optimum in Saccharomyces paradoxus: 45 °C [Eschstruth 2011]
Temperature range in Saccharomyces paradoxus: 25-45 °C (25% of maximal activity at 25°C, maximal activity at 45°C) [Eschstruth 2011]
Cloning in Saccharomyces paradoxus: DNA and amino acid sequence determination and analysis, overexpression in Saccharomyces cerevisiae strain VIN13, which is itself completely devoid of endo-polygalacturonase activity, and secretion to the medium [Eschstruth 2011]
Names used in Saccharomyces paradoxus: endo-polygalacturonase [Eschstruth 2011]; pectinase [Eschstruth 2011]; Pgu1 [Eschstruth 2011]; SpPgu1 [Eschstruth 2011]

Protein in Penicillium glabrum: studied in [De Fatima Borin 1996]
Substrates and products in Penicillium glabrum: pectin + H2O -> ? [De Fatima Borin 1996]; polygalacturonate + H2O -> oligogalacturonates [De Fatima Borin 1996]
Localisation in Penicillium glabrum: extracellular [De Fatima Borin 1996]
Post-translational modification in Penicillium glabrum: glycoprotein (contains 20% carbohydrate) [De Fatima Borin 1996]
Subunits in Penicillium glabrum: monomer (1 * 19000, SDS-PAGE) [De Fatima Borin 1996]
Molecular weight in Penicillium glabrum: 19000 Da (1 * 19000, SDS-PAGE) [De Fatima Borin 1996]; 20000 Da (gel filtration) [De Fatima Borin 1996]
pH optimum in Penicillium glabrum: 4-4.7 [De Fatima Borin 1996]
Temperature optimum in Penicillium glabrum: 50 °C [De Fatima Borin 1996]
Storage in Penicillium glabrum: -20°C, less than 10% loss of activity after 18 months [De Fatima Borin 1996]

Protein in Gossypium hirsutum: PGIPL (A9PL23) [Shi 2009]
Activators (+) in Gossypium hirsutum: expression is gradually upregulated in petal development. Transcripts are accumulated to the highest level in the petals at anthesis [Shi 2009]
Inhibitors (-) in Gossypium hirsutum: expression level is declined rapidly in senesced petals after flowering. At low temperature, expression is gradually decreased to very low level in petals [Shi 2009]
Localisation in Gossypium hirsutum: cytoplasm [Shi 2009]; membrane [Shi 2009]
Source tissue in Gossypium hirsutum: flower [Shi 2009]; petal [Shi 2009]
Cloning in Gossypium hirsutum: GhPS1:eGFP fusion gene cloned into pBI121 vector at BamHI/SacI sites, replacing the GUS gene. Hypocotyl explants of cotton (cv Coker 312) transformed with chimeric GhPS1:eGFP fusion gene [Shi 2009]
Application in Gossypium hirsutum: may be involved in cotton petal development and senescence, and in response to cold stress [Shi 2009]
Names used in Gossypium hirsutum: PGIP [Shi 2009]; polygalacturonase-inhibitor-like [Shi 2009]

Protein in Achaetomium sp. Xz8: studied in [Tu 2015]
Substrates and products in Achaetomium sp. Xz8: polygalacturonate + H2O -> D-galacturonate [Tu 2015]
Variants in Achaetomium sp. Xz8: D244A (the mutant shows significantly increased thermostability and retains activity comparable to that of the wild type enzyme) [Tu 2015]; D244A/D299R (the mutant shows catalytic activity, which is comparable to that of the wild type enzyme. The mutant shows the most pronounced shifts in temperature of maximum enzymatic activity, temperature at which 50% of the maximal activity of an enzyme is retained, and melting temperature, of about 10, 17, and 10.2°C upward, respectively, with the half-life extended by 8.4 h at 50°C and 45 min at 55°C compared to the wild type) [Tu 2015]; D299R (the mutant shows significantly increased thermostability and retains activity comparable to that of the wild type enzyme) [Tu 2015]
pH optimum in Achaetomium sp. Xz8: 5.5-6 [Tu 2015]
Temperature optimum in Achaetomium sp. Xz8: 55 °C [Tu 2015]
Thermal stability in Achaetomium sp. Xz8: 80 °C (50% activity after 1.6 h at 50°C, 50% activity after 33 min at 55°C, 96% loss of activity after 30 min at 80°C) [Tu 2015]
Cloning in Achaetomium sp. Xz8: expressed in Pichia pastoris strain GS115 [Tu 2015]
Names used in Achaetomium sp. Xz8: endopolygalacturonase [Tu 2015]; PG8fn [Tu 2015]

Protein in Ralstonia solanacearum: studied in [Ofuya 1984, Herlache 1997]; PehA [Schacht 2011]
Natural substrates and products in Ralstonia solanacearum: isozyme specific PG activity in wild-type and non-virulent phenotype conversion mutant and cleavage mode, overview [Schacht 2011]
Substrates and products in Ralstonia solanacearum: polygalacturonate + H2O -> oligogalacturonates [Ofuya 1984, Herlache 1997]
Inhibitors (-) in Ralstonia solanacearum: polygalacturonase-inhibiting proteins (from Solanum lycopersicum stem cell wall extract, comparison of inhibition of polygalacturonases of wild-type and non-virulent phenotype conversion mutant strains of Ralstonia solanacearum by polygalacturonase-inhibiting proteins, PGIPs, from tomato stems. Polygalacturonase activity of the phenotype conversion mutant strain increases about 5 h earlier than the wild-type, and is up to 35 times higher in media supplemented with two different tomato stem extracts or polygalacturonic acid, compared to the wild-type, and generally 4-8 times higher across test media and time) [Schacht 2011]
Function in Ralstonia solanacearum: the wild-type strain ToUdk2 contains endo-PG PehA, EC 3.2.1.15, and exo-PGs PehB and PehC, EC 3.2.1.67, while the PC mutant has mainly endo-PG activity. Endo- and exo-PG synthesis is governed by a sensitive regulatory network, which, in interaction with inhibitory polygalacturonase-inhibiting proteins and cell wall degradation products, leads to generation or avoidance of elicitor-active oligomers, and, thus, may contribute to the development of the compatible or incompatible interaction [Schacht 2011]
pH optimum in Ralstonia solanacearum: 5.5-6 [Ofuya 1984]
Names used in Ralstonia solanacearum: endo-PG [Schacht 2011]; endopolygalacturonase [Schacht 2011]; PehA [Schacht 2011]

Protein in Colletotrichum lupini: var. setosum strain SHK788 [Oelofse 2006]; studied in [Farina 2009, Benedetti 2013]
Inhibitors (-) in Colletotrichum lupini: apple polygalacturonase inhibiting protein 1 (expressed in transgenic tobacco inhibits polygalacturonase) [Oelofse 2006]; protein PPGIP2 (polygalacturonase-inhibiting protein 2 from Phaseolus vulgaris, is an efficient inhibitor of fungal polygalacturonases. Overall sequence conservation of PGIP2 and minor variation at specific sites is necessary for high-affinity recognition of different fungal polygalacturonases) [Farina 2009]; polygalacturonase-inhibiting protein 2 (PGIP2, from Phaseolus vulgaris pv. Pinto, recombinantly expressed in Pichia pastoris X33, forms a complex with the enzyme from Colletotrichum lupini hindering substrate binding in the enzyme active site cleft, small angle X-ray scattering interaction analysis, and inhibition kinetics, overview) [Benedetti 2013]
Localisation in Colletotrichum lupini: extracellular [Benedetti 2013]
Purification in Colletotrichum lupini: native extracellular enzyme from culture medium [Benedetti 2013]
Names used in Colletotrichum lupini: polygalacturonase inhibiting protein 1 [Oelofse 2006]; endo-polygalacturonase [Farina 2009]; CluPG1 [Benedetti 2013]

Protein in Fomitopsis cytisina: studied in [Miyairi 2001]
Substrates and products in Fomitopsis cytisina: oligogalacturonate + H2O -> ? [Miyairi 2001]; polygalacturonate + H2O -> ? [Miyairi 2001]
Source tissue in Fomitopsis cytisina: culture filtrate [Miyairi 2001]
Post-translational modification in Fomitopsis cytisina: glycoprotein (molecular mass decreases by deglycosylation from 38000 Da to 37000 Da) [Miyairi 2001]
Subunits in Fomitopsis cytisina: x * 38000, SDS-PAGE [Miyairi 2001]
Molecular weight in Fomitopsis cytisina: 38000 Da (x * 38000, SDS-PAGE) [Miyairi 2001]
Names used in Fomitopsis cytisina: EndoPG I [Miyairi 2001]; endoPG II [Miyairi 2001]

References:
[Ofuya 1984] Ofuya, C.O. Physical properties of pectic polysaccharidases of Pseudomonas solanacearum from Nigeria (1984), Curr. Microbiol., 10, 141-146.
[Herlache 1997] Herlache, T.C.; Hotchkiss, A.T.; Burr, T.J.; Collmer, A. Characterization of the Agrobacterium vitis pheA gene and comparison of the encoded polygalacturonase with the homologous enzymes from Erwinia carotovora and Ralstonia solanacearum (1997), Appl. Environ. Microbiol., 63, 338-346.
[Pressey 1973a] Pressey, R.; Avants, J.K. Separation and characterization of endopolygalacturonase and exopolygalacturonase from peaches (1973), Plant Physiol., 52, 252-256.
[Deuel 1958] Deuel, H.; Stutz, E. Pectic substances and pectic enzymes (1958), Adv. Enzymol. Relat. Subj. Biochem., 20, 341-382.
[De Fatima Borin 1996] De Fatima Borin, M.; Said, S.; Fonseca, M.J.V. Purification and biochemical characterization of an extracellular endopolygalacturonase from Penicillium frequentans (1996), J. Agric. Food Chem., 44, 1616-1620.
[Nagai 2000] Nagai, M.; Katsuragi, T.; Terashita, T.; Yoshikawa, K.; Sakai, T. Purification and characterization of an endo-polygalacturonase from Aspergillus awamori (2000), Biosci. Biotechnol. Biochem., 64, 1729-1732.
[Miyairi 2001] Miyairi, K.; Toyoda, M.; Okuno, T. Purification and characterization of endo- and exo-polygalacturonases from Fomitopsis cytisina (2001), J. Appl. Glycosci., 48, 105-114.
[Oelofse 2006] Oelofse, D.; Dubery, I.A.; Meyer, R.; et.al. Apple polygalacturonase inhibiting protein 1 expressed in transgenic tobacco inhibits polygalacturonases from fungal pathogens of apple and the anthracnose pathogen of lupins (2006), Phytochemistry, 67, 255-263.
[Gayathri 2007] Gayathri, T.; Mohan, T.C.; Murugan, K. Purification and characterization of polygalacturonase-3 from Jamaica cherry (Muntingia calabura Linn) (2007), J. Plant Biochem. Biotechnol., 16, 127-130.
[Marques 2006] Marques, M.R.; Buckeridge, M.S.; Braga, M.R.; Dietrich, S.M. Characterization of an extracellular endopolygalacturonase from the saprobe Mucor ramosissimus Samutsevitsch and its action as trigger of defensive response in tropical plants (2006), Mycopathologia, 162, 337-346.
[Flodrova 2007] Flodrova, D.; Dzurova, M.; Liskova, D.; Mohand, F.A.; Mislovicova, D.; Malovikova, A.; Voburka, Z.; Omelkova, J.; Stratilova, E. Pectate hydrolases of parsley (Petroselinum crispum) roots (2007), Z. Naturforsch. C, 62, 382-388.
[Shi 2009] Shi, H.; Zhu, L.; Zhou, Y.; Li, G.; Chen, L.; Li, X. A cotton gene encoding a polygalacturonase inhibitor-like protein is specifically expressed in petals (2009), Acta Biochim. Biophys. Sin. (Shanghai), 41, 316-324.
[Vordtriede 2008] Vordtriede, P.B.; Yoder, M.D. Crystallization, X-ray diffraction analysis and preliminary structure determination of the polygalacturonase PehA from Agrobacterium vitis (2008), Acta Crystallogr. Sect. F, 64, 645-647.
[Hsiao 2008] Hsiao, Y.M.; Zheng, M.H.; Hu, R.M.; Yang, T.C.; Tseng, Y.H. Regulation of the pehA gene encoding the major polygalacturonase of Xanthomonas campestris by Clp and RpfF (2008), Microbiology, 154, 705-713.
[Wang 2008] Wang, L.; Rong, W.; He, C. Two Xanthomonas extracellular polygalacturonases, PghAxc and PghBxc, are regulated by type III secretion regulators HrpX and HrpG and are required for virulence (2008), Mol. Plant Microbe Interact., 21, 555-563.
[Farina 2009] Farina, A.; Rocchi, V.; Janni, M.; Benedettelli, S.; De Lorenzo, G.; DOvidio, R. The bean polygalacturonase-inhibiting protein 2 (PvPGIP2) is highly conserved in common bean (Phaseolus vulgaris L.) germplasm and related species (2009), Theor. Appl. Genet., 118, 1371-1379.
[Odeniyi 2009] Odeniyi, O.; Onilude, A.; Ayodele, M. Production characteristics and properties of cellulase/polygalacturonase by a Bacillus coagulans strain from a fermenting palm-fruit industrial residue (2009), Afr. J. Microbiol. Res., 3, 407-417.
[Jurick 2010] Jurick, W.M.; Vico, I.; Gaskins, V.L.; Garrett, W.M.; Whitaker, B.D.; Janisiewicz, W.J.; Conway, W.S. Purification and biochemical characterization of polygalacturonase produced by Penicillium expansum during postharvest decay of Anjou pear (2010), Phytopathology, 100, 42-48.
[Villarreal 2009] Villarreal, N.; Martínez, G.; Civello, P. Influence of plant growth regulators on polygalacturonase expression in strawberry fruit (2009), Plant Sci., 176, 749-757.
[Garcia-Gago 2009] Garcia-Gago, J.A.; Pose, S.; Munoz-Blanco, J.; Quesada, M.A.; Mercado, J.A. The polygalacturonase FaPG1 gene plays a key role in strawberry fruit softening (2009), Plant Signal. Behav., 4, 766-768.
[Schacht 2011] Schacht, T.; Unger, C.; Pich, A.; Wydra, K. Endo- and exopolygalacturonases of Ralstonia solanacearum are inhibited by polygalacturonase-inhibiting protein (PGIP) activity in tomato stem extracts (2011), Plant Physiol. Biochem., 49, 377-387.
[Eschstruth 2011] Eschstruth, A.; Divol, B. Comparative characterization of endo-polygalacturonase (Pgu1) from Saccharomyces cerevisiae and Saccharomyces paradoxus under winemaking conditions (2011), Appl. Microbiol. Biotechnol., 91, 623-634.
[Ghiani 2011] Ghiani, A.; Onelli, E.; Aina, R.; Cocucci, M.; Citterio, S. A comparative study of melting and non-melting flesh peach cultivars reveals that during fruit ripening endo-polygalacturonase (endo-PG) is mainly involved in pericarp textural changes, not in firmness reduction (2011), J. Exp. Bot., 62, 4043-4054.
[Yannam 2014] Yannam, S.; Shetty, P.; Obulum, V. Optimization, purification and characterization of polygalacturonase from mango peel waste produced by Aspergillus foetidus (2014), Food Technol. Biotechnol., 52, 359-367.
[Gayathri 2014] Gayathri, T.; Nair, A. Isolation, purification and characterisation of polygalacturonase from ripened banana (Musa acuminata cv. Kadali) (2014), Int. J. Food Sci. Technol., 49, 429-434.
[Benedetti 2013] Benedetti, M.; Andreani, F.; Leggio, C.; Galantini, L.; Di Matteo, A.; Pavel, N.V.; De Lorenzo, G.; Cervone, F.; Federici, L.; Sicilia, F. A single amino-acid substitution allows endo-polygalacturonase of Fusarium verticillioides to acquire recognition by PGIP2 from Phaseolus vulgaris (2013), PLoS ONE, 8, e80610.
[Tu 2015] Tu, T.; Luo, H.; Meng, K.; Cheng, Y.; Ma, R.; Shi, P.; Huang, H.; Bai, Y.; Wang, Y.; Zhang, L.; Yao, B. Improvement in thermostability of an Achaetomium sp. strain Xz8 endopolygalacturonase via the optimization of charge-charge interactions (2015), Appl. Environ. Microbiol., 81, 6938-6944 .